Nicotianamine (cpd03158) in ModelSEED biochemistry

formula C12H20N3O6, charge -1, mass 302.0; SMILES [NH3+][C@@H](CC[NH2+][C@@H](CCN1CC[C@H]1C(=O)[O-])C(=O)[O-])C(=O)[O-]; InChIKey KRGPXXHMOXVMMM-CIUDSAMLSA-M

Synonyms: (2S)-1-[(3S)-3-{[(3S)-3-ammonio-3-carboxylatopropyl]ammonio}-3-carboxylatopropyl]azetidinium-2-carboxylate; (2S)-1-[(3S)-3-{[(3S)-3-azaniumyl-3-carboxylatopropyl]azaniumyl}-3-carboxylatopropyl]azetidinium-2-carboxylate; (S,S,S)-nicotianamine; (S,S,S)-nicotianamine zwitterion; L-nicotianamine; NA

KEGG C05324; MetaCyc CPD-463; ChEBI 58249

Formed in:
- 3 S-Adenosyl-L-methionine <=> 4 H+ + 3 5-Methylthioadenosine + Nicotianamine (rxn00055, EC 2.5.1.43)
- L-Glutamate + 3''-Deamino-3''-oxonicotianamine => 2-Oxoglutarate + Nicotianamine (rxn05037, EC 2.6.1.80)
Consumed in:
- Nicotianamine + Fe+2 <=> Fe(II)-NA (rxn25597)